Source: MetaCyc pathway diagram

Processes:
1. (2E,6E)-farnesyl diphosphate => (-)-exo-α-bergamotene + diphosphate
   catalysed by: LaBERS; sesquiterpene synthase; santalene synthase

Pathway name: bergamotene biosynthesis I

Identifier: PWY-6243
